Reaction class: N4y-N5x:C1y-*:C8x+C8y-C8x+C8y
KEGG reaction class RC00122 (atom-type changes at the reaction centre, the different atoms and the matched atoms)

## Substrate-product pairs
Zeatin / trans-Zeatin-7-beta-D-glucoside
Xanthine / Xanthosine 5'-phosphate
Xanthine / Xanthosine
6-Mercaptopurine / 6-Thioinosine-5'-monophosphate
N6-Alkylaminopurine / N6-Alkylaminopurine-7-beta-D-glucoside
N-D-Ribosylpurine / Purine
Purine / Purine deoxyribonucleoside
7-Methylxanthosine / 7-Methylxanthine
6-Methylmercaptopurine / 6-Methylthiopurine 5'-monophosphate ribonucleotide

## Reactions
Xanthosine 5'-phosphate + Diphosphate <=> Xanthine + 5-Phospho-alpha-D-ribose 1-diphosphate (R02142)
Xanthosine + H2O <=> Xanthine + D-Ribose (R02143)
Xanthosine + Orthophosphate <=> Xanthine + alpha-D-Ribose 1-phosphate (R02297)
N-D-Ribosylpurine + H2O <=> Purine + D-Ribose (R02341)
UDP-glucose + N6-Alkylaminopurine <=> UDP + N6-Alkylaminopurine-7-beta-D-glucoside (R04071)
7-Methylxanthosine + H2O <=> 7-Methylxanthine + D-Ribose (R07918)
Zeatin + UDP-glucose <=> trans-Zeatin-7-beta-D-glucoside + UDP (R08075)
6-Mercaptopurine + 5-Phospho-alpha-D-ribose 1-diphosphate <=> 6-Thioinosine-5'-monophosphate + Diphosphate (R08237)
6-Methylmercaptopurine + 5-Phospho-alpha-D-ribose 1-diphosphate <=> 6-Methylthiopurine 5'-monophosphate ribonucleotide + Diphosphate (R08238)
N-D-Ribosylpurine + Orthophosphate <=> Purine + alpha-D-Ribose 1-phosphate (R08368)
Purine deoxyribonucleoside + Orthophosphate <=> Purine + 2-Deoxy-D-ribose 1-phosphate (R10244)

## Pathways
Purine metabolism (rn00230)
Caffeine metabolism (rn00232)
Zeatin biosynthesis (rn00908)
Drug metabolism - other enzymes (rn00983)
Metabolic pathways (rn01100)
Biosynthesis of secondary metabolites (rn01110)
Nucleotide metabolism (rn01232)

## Orthologs
hypoxanthine phosphoribosyltransferase [EC:2.4.2.8] (K00760)
xanthine phosphoribosyltransferase [EC:2.4.2.22] (K00769)
purine nucleosidase [EC:3.2.2.1] (K01239)
purine-nucleoside phosphorylase [EC:2.4.2.1] (K03783)
purine-nucleoside phosphorylase [EC:2.4.2.1] (K03784)
xanthine phosphoribosyltransferase [EC:2.4.2.22] (K03816)
xanthine/hypoxanthine phosphoribosyltransferase [EC:2.4.2.22 2.4.2.8] (K07101)
purine/pyrimidine-nucleoside phosphorylase [EC:2.4.2.1 2.4.2.2] (K09913)
cytokinin-N-glucosyltransferase [EC:2.4.1.-] (K13493)
bifunctional protein TilS/HprT [EC:6.3.4.19 2.4.2.8] (K15780)
hypoxanthine phosphoribosyltransferase [EC:2.4.2.8] (K19836)
